The PI3K/Akt/mTOR pathway
The Role of PI3K/Akt/mTOR Signaling in Gastric Carcinoma. Tasuku Matsuoka, et al. Cancers (Basel). 2014 Sep;6(3):1441-1463. PMC4190549, Figure 1

Schematic representation of the PI3K/Akt/mTOR pathway. The PI3K pathway involves many factors, including the binding of receptor tyrosine kinase (RTK), G-protein-coupled receptors (GPCR), and GTP-binding proteins to adaptor proteins. PI3K consists of the catalytic subunit, p110, and the regulatory subunit, p85. PI3K phosphorylates PIP2 (phosphatidylinositol 3,4-bisphosphate) and produces PIP3 (phosphatidylinositol 3,4,5-trisphosphate). PIP3 then activates 3-phosphoinositide-dependent kinase 1 (PDK1) and its major downstream effector, Akt. Phosphorylation of Akt promotes cell proliferation, survival, migration, and differentiation. Phosphatase and tensin homolog (PTEN) dephosphorylates PIP3 and inhibits activation of Akt by PIP3. Phosphorylation of Akt induces the activation of one of the major downstream effectors, mTOR (mammalian target of rapamycin). mTOR phosphorylates S6K1 and 4EBP1, directly leading to increased translation and synthesis of cell-cycle-regulating and ribosomal proteins. Stimulatory events are indicated by arrows and inhibitory events are indicated by lines ending in flat lines.

Possible Homo sapiens genes, matched automatically to the figure's text: PTEN, PDK1, MTOR, BAD, FAS, CCND1
